Pathway: UMP biosynthesis via de novo pathway
Organism: Gracilaria tenuistipitata var. liui (Red alga)

Class: Pyrimidine metabolism

Sub-pathway: (S)-dihydroorotate from bicarbonate
Step 1 of 3: Carbamoyl phosphate synthase small chain, gene carA (Grc000013), UniProt Q6B940, EC 6.3.5.5
  hydrogencarbonate + L-glutamine + 2 ATP + H2O = carbamoyl phosphate + L-glutamate + 2 ADP + phosphate + 2 H(+) [RHEA:18633]
  L-glutamine + H2O = L-glutamate + NH4(+) [RHEA:15889]
  Location: Plastid, chloroplast
  Evidence for the pathway: by sequence model
